(Glutathione-S-yl)(1H-indol-3-yl)acetonitrile
KEGG compound C21664

Reactions
* (Glutathione-S-yl)(1H-indol-3-yl)acetonitrile + H2O <=> (L-Cysteinylglycine-S-yl)(1H-indol-3-yl)acetonitrile + L-Glutamate (R11794, EC 3.4.19.16)
